Organism: Homo sapiens

Subunits:
Four and a half LIM domains protein 5 (FHL5, UniProt Q5TD97). May be involved in the regulation of spermatogenesis. Stimulates CREM transcriptional activity in a phosphorylation-independent manner.
Syntaxin-11 (STX11, UniProt O75558). SNARE that acts to regulate protein transport between late endosomes and the trans-Golgi network.

Enzyme or complex: FHL4/STX11-ACT complex